Tsnaxip1 (MGI:MGI:1919486)
Organism: Mus musculus
Type: Gene Ontology causal activity model

Annotated activities:
- Tsnaxip1 has no recorded biological process [GO_REF:0000015]
- Tsnaxip1 has protein binding; input Tsnax [PMID 12036294]
Other statements:
- Tsnaxip1 (located in cytoplasm) [PMID 12036294]